Pathway: tetrahydrofolate biosynthesis
Organism: Buchnera aphidicola subsp. Acyrthosiphon pisum (strain APS) (Acyrthosiphon pisum symbiotic bacterium)

Class: Cofactor biosynthesis

Sub-pathway: 7,8-dihydrofolate from 2-amino-4-hydroxy-6-hydroxymethyl-7,8-dihydropteridine diphosphate and 4-aminobenzoate
Step 2 of 2: Dihydrofolate synthase/folylpolyglutamate synthase, gene folC (BU167), UniProt P57265, EC 6.3.2.12, 6.3.2.17
  7,8-dihydropteroate + L-glutamate + ATP = 7,8-dihydrofolate + ADP + phosphate + H(+) [RHEA:23584]
  (6S)-5,6,7,8-tetrahydrofolyl-(gamma-L-Glu)(n) + L-glutamate + ATP = (6S)-5,6,7,8-tetrahydrofolyl-(gamma-L-Glu)(n+1) + ADP + phosphate + H(+) [RHEA:10580]
  10-formyltetrahydrofolyl-(gamma-L-Glu)(n) + L-glutamate + ATP = 10-formyltetrahydrofolyl-(gamma-L-Glu)(n+1) + ADP + phosphate + H(+) [RHEA:51904]
  (6R)-5,10-methylenetetrahydrofolyl-(gamma-L-Glu)(n) + L-glutamate + ATP = (6R)-5,10-methylenetetrahydrofolyl-(gamma-L-Glu)(n+1) + ADP + phosphate + H(+) [RHEA:51912]
  Cofactors: Mg(2+)
  Function: Functions in two distinct reactions of the de novo folate biosynthetic pathway. Catalyzes the addition of a glutamate residue to dihydropteroate (7,8-dihydropteroate or H2Pte) to form dihydrofolate (7,8-dihydrofolate monoglutamate or H2Pte-Glu). Also catalyzes successive additions of L-glutamate to tetrahydrofolate or 10-formyltetrahydrofolate or 5,10-methylenetetrahydrofolate, leading to folylpolyglutamate derivatives.
  Evidence for the pathway: by similarity

Sub-pathway: 5,6,7,8-tetrahydrofolate from 7,8-dihydrofolate
Step 1 of 1: Dihydrofolate reductase, gene folA (BU143), UniProt P57243, EC 1.5.1.3
  (6S)-5,6,7,8-tetrahydrofolate + NADP(+) = 7,8-dihydrofolate + NADPH + H(+) [RHEA:15009]
  Function: Key enzyme in folate metabolism. Catalyzes an essential reaction for de novo glycine and purine synthesis, and for DNA precursor synthesis (By similarity).
